Reactions and enzymes of one metabolic pathway
1. (S)-3-(imidazol-5-yl)lactate + NADP+ = 3-(imidazol-5-yl)pyruvate + NADPH + H+
   enzyme: 3-(imidazol-5-yl)lactate dehydrogenase (EC 1.1.1.111)
   note: NAD+ (see R04185); natural substrates
   ids: KEGG R04186; MetaCyc IMILACTDEHYDROG-RXN; BRENDA BR29177
2. (S)-3-(imidazol-5-yl)lactate + NAD+ = 3-(imidazol-5-yl)pyruvate + NADH + H+
   enzyme: no enzyme assigned; 3-(imidazol-5-yl)lactate dehydrogenase (EC 1.1.1.111); L-lactate dehydrogenase (EC 1.1.1.27) [Homo sapiens LDHAL6A, LDHAL6B, LDHA, LDHB, LDHC; Mus musculus Ldha, Ldhb, Ldhc; Bacillus subtilis subsp. subtilis str. 168 ldh]
   note: NADP+ (see R04186); natural substrates
   ids: KEGG R04185,R04876; MetaCyc IMILACTDEHYDROG-RXN_WOP,RXN-7572; BRENDA BR29177_WOP
3. L-histidine + 2-oxoglutarate = (imidazol-5-yl)pyruvate + L-glutamate
   enzyme: tryptophan transaminase (EC 2.6.1.27) [Arabidopsis thaliana ISS1, TAA1, TAR1, TAR2]; histidine transaminase (EC 2.6.1.38); 2-aminoadipate transaminase (EC 2.6.1.39) [Homo sapiens AADAT; Mus musculus Aadat; Saccharomyces cerevisiae S288C ARO8]; tyrosine transaminase (EC 2.6.1.5) [Homo sapiens TAT; Mus musculus Tat; Arabidopsis thaliana ISS1, TAT]; aromatic-amino-acid transaminase (EC 2.6.1.57) [Saccharomyces cerevisiae S288C ARO8, ARO9; Escherichia coli K-12 tyrB]; kynurenine-oxoglutarate transaminase (EC 2.6.1.7) [Homo sapiens AADAT, GOT2, KYAT1, KYAT3; Mus musculus Aadat, Got2, Kyat1, Kyat3; Saccharomyces cerevisiae S288C ARO9, BNA3]; histidinol-phosphate transaminase (EC 2.6.1.9) [Saccharomyces cerevisiae S288C HIS5; Escherichia coli K-12 hisC; Arabidopsis thaliana HISN6A, HISN6B; Bacillus subtilis subsp. subtilis str. 168 hisC]
   note: natural substrates
   ids: KEGG R01161; MetaCyc HISTTRANSAM-RXN; BRENDA BR47688
Gene names in square brackets are Swiss-Prot proteins with that EC number.

Pathway: L-histidine degradation IV (MetaCyc pathway; reactions matched in BKMS-react)